MNXR135381: S-adenosyl-L-methione:demethylmenaquinone methyltransferase

Reaction: S-adenosyl-L-homocysteine (MNXM1102167) + menaquinone-2 (MNXM89812) = S-adenosyl-L-methionine (MNXM1363767) + 2dmmq7 (MNXM90597)
Not balanced or not checked.
EC numbers: 2.1.1.163 (demethylmenaquinone methyltransferase)

The same reaction in each source database:
- ModelSEED rxn06831 (S-adenosyl-L-methione:demethylmenaquinone methyltransferase; R04993; s-adenosylmethione:2-demethylmenaquinol methyltransferase): S-Adenosyl-L-methionine + 2dmmq7 = S-Adenosyl-homocysteine + H+ + mql7
